Pathway figure: Somatic mutations in primary aldosteronism (PA)
Paper: Emerging methods for subtype differentiation in primary aldosteronism. Oskar Ragnarsson, et al. J Intern Med. 2025 Dec 30;299(2). PMC12789289, F1
Text mining of the figure suggests these Homo sapiens genes: ATP2B3, CLCN2, SLC30A1, KCNJ5, MCOLN3, ATP1A1, CTNNB1, CACNA1D, CADM1, CACNA1H, CYP11B2

Caption: Somatic mutations in primary aldosteronism (PA). Schematic illustration depicting different somatic variants and their consequence in aldosterone‐producing tumors. Somatic mutations in KCNJ5, ATP1A1, ATP2B3, MCOLN3, CLCN2, and SLC30A1 alter ion transport, resulting in membrane depolarization and elevated calcium concentrations, increasing aldosterone synthesis. Calcium influx is deregulated by activating variants in voltage‐gated calcium channels, CACNA1D and CACNA1H. CTNNB1 mutations activate the WNT pathway, increasing CYP11B2 expression and cell proliferation. CADM1 mutations disrupt cell–cell communication through gap junctions, increasing aldosterone production
